Possible Homo sapiens genes, matched automatically to the figure's text: TNF, TLR4, LTB, CD40, RELB

Caption: The simplified diagram of the canonical pathway and alternative pathway of the NF-κB signalling pathway (Created with BioRender.com)
Paper: Role of the NF-kB signalling pathway in heterotopic ossification: biological and therapeutic significance. Fangzhou Liu, et al. Cell Commun Signal. 2024;22(NA). PMC10910758, F1
Pathway figure: Simplified diagram of the canonical pathway and alternative pathway of the NFKB signalling pathway (Created with BioRender
